MNXR129405: morphine 6-dehydrogenase

Reaction: Nalorphinone (MNXM164996) + NADPH (MNXM738702) = NADP(+) (MNXM5) + Nalorphine (MNXM739090)
Not balanced or not checked.
Compounds:
- Nalorphinone (MNXM164996; sabiorkM:24826)
- NADPH (MNXM738702; chebi:57783), C21H26N7O17P3, charge -4, SMILES NC(=O)C1=CN([C@@H]2O[C@H](COP(=O)([O-])OP(=O)([O-])OC[C@H]3O[C@@H](N4C=NC5=C4N=CN=C5N)[C@H](OP(=O)([O-])[O-])[C@@H]3O)[C@@H](O)[C@H]2O)C=CC1
- NADP(+) (MNXM5; chebi:58349), C21H25N7O17P3, charge -3, SMILES NC(=O)C1=CC=C[N+]([C@@H]2O[C@H](COP(=O)([O-])OP(=O)([O-])OC[C@H]3O[C@@H](N4C=NC5=C4N=CN=C5N)[C@H](OP(=O)([O-])[O-])[C@@H]3O)[C@@H](O)[C@H]2O)=C1
- Nalorphine (MNXM739090; chebi:7458), C19H21NO3, charge 0, SMILES C=CCN1CC[C@]23C4=C5O[C@H]2[C@@H](O)C=C[C@H]3[C@H]1CC4=CC=C5O
EC numbers: 1.1.1.218 (morphine 6-dehydrogenase)

The same reaction in each source database:
- SABIO-RK 10062: NADP+ + Nalorphine = H+ + NADPH + Nalorphinone
